Relations of Homo sapiens 1,4-dithiothreitol in Recon X, through Pathway Commons
These relations were computed from reaction records, so a cited paper may support only one of the underlying steps.

1,4-dithiothreitol is used to produce L-alanine [PMID 10692412]; selenide [PMID 10692412]; trans-1,2-dithiane-4,5-diol [PMID 10692412].
1,4-dithiothreitol reacts with selenocysteine [PMID 10692412].